# FKBPL
Organism: Homo sapiens
Identifier: Q9UIM3
Protein name: FK506-binding protein-like

Regulation collected from pathway and interaction resources:
- ATM (Serine-protein kinase ATM) acts on FKBPL [SPIKE; PMID 17525332]
- FOXP3 (Forkhead box protein P3) regulates transcription of FKBPL [HTRIdb; PMID 20554955]
- Binding partners, no direction known: ANKRD49 [HINT, HuRI, IntAct, Lit-BM-17; PMID 33961781, 25036637, 32296183]; RBCK1 [HINT, Lit-BM-17; PMID 23912458, 33961781]; UNC119 [HPRD, SPIKE; PMID 16169070]

Intercellular roles and location: ecm, intracellular